Organism: Homo sapiens

Receptors in cell-cell communication lists:
NPY1R (Neuropeptide Y receptor type 1): listed by Baccin 2019 (via LIANA), CellChatDB (via LIANA), CellChatDB v2, CellPhoneDB (via LIANA), CellPhoneDB v5, CellTalkDB, Cellinker (via LIANA), ConnectomeDB2025, EMBRACE (via LIANA), Guide to Pharmacology (via LIANA), LIANA consensus, LRdb, NicheNet v1, NicheNet v2, OmniPath ligrecextra, Pavlicev 2017, Qiao 2014, Ramilowski 2015, connectomeDB2020, iTALK; NPY signalling; secreted signaling; KEGG: hsa04080; Signaling by Peptide YY; ligand-receptor; secreted ligand; inferred from the human pair; literature supported; stimulation; PMID 9549761, 12665544
NPY2R (Neuropeptide Y receptor type 2): listed by Baccin 2019 (via LIANA), CellChatDB (via LIANA), CellChatDB v2, CellPhoneDB (via LIANA), CellPhoneDB v5, CellTalkDB, Cellinker (via LIANA), ConnectomeDB2025, EMBRACE (via LIANA), Guide to Pharmacology (via LIANA), LIANA consensus, LRdb, NicheNet v1, NicheNet v2, OmniPath ligrecextra, Pavlicev 2017, Qiao 2014, Ramilowski 2015, connectomeDB2020, iTALK; NPY signalling; secreted signaling; KEGG: hsa04080; Signaling by Peptide YY; ligand-receptor; secreted ligand; literature supported; stimulation; PMID 8632753, 7592910, 11408607, 23597562, 36525977
NPY5R (Neuropeptide Y receptor type 5): listed by Baccin 2019 (via LIANA), CellChatDB (via LIANA), CellChatDB v2, CellPhoneDB (via LIANA), CellPhoneDB v5, CellTalkDB, Cellinker (via LIANA), ConnectomeDB2025, EMBRACE (via LIANA), LIANA consensus, LRdb, NicheNet v1, NicheNet v2, OmniPath ligrecextra, Pavlicev 2017, Qiao 2014, Ramilowski 2015, connectomeDB2020, iTALK; NPY signalling; secreted signaling; KEGG: hsa04080; Signaling by Peptide YY; ligand-receptor; secreted ligand; inferred from the human pair; literature supported; stimulation; PMID 11825645, 12665544
NPY4R (Neuropeptide Y receptor type 4): listed by CellChatDB (via LIANA), CellChatDB v2, CellPhoneDB (via LIANA), CellPhoneDB v5, CellTalkDB, Cellinker (via LIANA), ConnectomeDB2025, Guide to Pharmacology (via LIANA), LIANA consensus, LRdb, NicheNet v1, NicheNet v2, OmniPath ligrecextra, Pavlicev 2017, Ramilowski 2015, connectomeDB2020, iTALK; NPY signalling; secreted signaling; KEGG: hsa04080; Signaling by Peptide YY; ligand-receptor; secreted ligand; literature supported; stimulation; PMID 7592911, 7493937
FAP (Prolyl endopeptidase FAP): listed by Baccin 2019 (via LIANA), CellTalkDB, Cellinker (via LIANA), EMBRACE (via LIANA), LIANA consensus, LRdb, NicheNet v2, OmniPath ligrecextra, Ramilowski 2015, connectomeDB2020, iTALK; secreted ligand; literature supported; PMID 21314817
ADRA2A (Alpha-2A adrenergic receptor): listed by CellTalkDB, LIANA consensus, LRdb, NicheNet v1, OmniPath ligrecextra; predicted; PMID 32196115
DPP4 (Dipeptidyl peptidase 4): listed by CellPhoneDB (via LIANA), CellTalkDB, Cellinker (via LIANA), LIANA consensus, NicheNet v2; PMID 30759373
GRM7 (Metabotropic glutamate receptor 7): listed by CellTalkDB, LIANA consensus, LRdb, NicheNet v1, OmniPath ligrecextra; predicted; PMID 32196115
MTNR1A (Melatonin receptor type 1A): listed by CellTalkDB, LIANA consensus, LRdb, NicheNet v1, OmniPath ligrecextra; predicted; PMID 32196115
GPR83 (G protein-coupled receptor 83): listed by CellChatDB (via LIANA), CellChatDB v2, LIANA consensus, OmniPath ligrecextra; NPY signalling; secreted signaling; KEGG: hsa04080
NPY6R: listed by CellChatDB (via LIANA), CellChatDB v2, LIANA consensus, OmniPath ligrecextra; NPY signalling; secreted signaling; KEGG: hsa04080
ACKR3 (Atypical chemokine receptor 3): listed by NicheNet v1; predicted
ADORA1 (Adenosine receptor A1): listed by NicheNet v1; predicted
ADORA3 (Adenosine receptor A3): listed by NicheNet v1; predicted
ADRA2B (Alpha-2B adrenergic receptor): listed by NicheNet v1; predicted
ADRA2C (Alpha-2C adrenergic receptor): listed by NicheNet v1; predicted
AGTR2 (Type-2 angiotensin II receptor): listed by NicheNet v1; predicted
APLNR (Apelin receptor): listed by NicheNet v1; predicted
BDKRB1 (B1 bradykinin receptor): listed by NicheNet v1; predicted
BDKRB2 (B2 bradykinin receptor): listed by NicheNet v1; predicted
C3AR1 (C3a anaphylatoxin chemotactic receptor): listed by NicheNet v1; predicted
C5AR1 (C5a anaphylatoxin chemotactic receptor 1): listed by NicheNet v1; predicted
CASR (Extracellular calcium-sensing receptor): listed by NicheNet v1; predicted
CCR1 (C-C chemokine receptor type 1): listed by NicheNet v1; predicted
CCR10 (C-C chemokine receptor type 10): listed by NicheNet v1; predicted
CCR2 (C-C chemokine receptor type 2): listed by NicheNet v1; predicted
CCR3 (C-C chemokine receptor type 3): listed by NicheNet v1; predicted
CCR4 (C-C chemokine receptor type 4): listed by NicheNet v1; predicted
CCR5 (C-C chemokine receptor type 5): listed by NicheNet v1; predicted
CCR6 (C-C chemokine receptor type 6): listed by NicheNet v1; predicted
CCR7 (C-C chemokine receptor type 7): listed by NicheNet v1; predicted
CCR8 (C-C chemokine receptor type 8): listed by NicheNet v1; predicted
CCR9 (C-C chemokine receptor type 9): listed by NicheNet v1; predicted
CHRM2 (Muscarinic acetylcholine receptor M2): listed by NicheNet v1; predicted
CHRM4 (Muscarinic acetylcholine receptor M4): listed by NicheNet v1; predicted
CNR1 (Cannabinoid receptor 1): listed by NicheNet v1; predicted
CNR2 (Cannabinoid receptor 2): listed by NicheNet v1; predicted
CXCR1 (C-X-C chemokine receptor type 1): listed by NicheNet v1; predicted
CXCR2 (C-X-C chemokine receptor type 2): listed by NicheNet v1; predicted
CXCR3 (C-X-C chemokine receptor type 3): listed by NicheNet v1; predicted
CXCR4 (C-X-C chemokine receptor type 4): listed by NicheNet v1; predicted
CXCR5 (C-X-C chemokine receptor type 5): listed by NicheNet v1; predicted
CXCR6 (C-X-C chemokine receptor type 6): listed by NicheNet v1; predicted
DRD2 (Dopamine receptor D2): listed by NicheNet v1; predicted
DRD3 (Dopamine receptor D3): listed by NicheNet v1; predicted
DRD4 (Dopamine receptor D4): listed by NicheNet v1; predicted
FPR1 (N-formyl peptide receptor 1): listed by NicheNet v1; predicted
FPR2 (N-formyl peptide receptor 2): listed by NicheNet v1; predicted
GABBR1 (Gamma-aminobutyric acid type B receptor subunit 1): listed by NicheNet v1; predicted
GABBR2 (Gamma-aminobutyric acid type B receptor subunit 2): listed by NicheNet v1; predicted
GALR1 (Galanin receptor type 1): listed by NicheNet v1; predicted
GALR2 (Galanin receptor type 2): listed by NicheNet v1; predicted
GALR3 (Galanin receptor type 3): listed by NicheNet v1; predicted
GPER1 (G protein-coupled estrogen receptor 1): listed by NicheNet v1; predicted
GPR17 (Uracil nucleotide/cysteinyl leukotriene receptor): listed by NicheNet v1; predicted
GPR18 (N-arachidonyl glycine receptor): listed by NicheNet v1; predicted
GPR55 (G protein-coupled receptor 55): listed by NicheNet v1; predicted
GRM2 (Metabotropic glutamate receptor 2): listed by NicheNet v1; predicted
GRM3 (Metabotropic glutamate receptor 3): listed by NicheNet v1; predicted
GRM4 (Metabotropic glutamate receptor 4): listed by NicheNet v1; predicted
GRM6 (Metabotropic glutamate receptor 6): listed by NicheNet v1; predicted
GRM8 (Metabotropic glutamate receptor 8): listed by NicheNet v1; predicted
HCAR1 (Hydroxycarboxylic acid receptor 1): listed by NicheNet v1; predicted
HCAR2 (Hydroxycarboxylic acid receptor 2): listed by NicheNet v1; predicted
HCAR3 (Hydroxycarboxylic acid receptor 3): listed by NicheNet v1; predicted
HRH3 (Histamine H3 receptor): listed by NicheNet v1; predicted
HRH4 (Histamine H4 receptor): listed by NicheNet v1; predicted
HTR1A (5-hydroxytryptamine receptor 1A): listed by NicheNet v1; predicted
HTR1B (5-hydroxytryptamine receptor 1B): listed by NicheNet v1; predicted
HTR1D (5-hydroxytryptamine receptor 1D): listed by NicheNet v1; predicted
HTR1F (5-hydroxytryptamine receptor 1F): listed by NicheNet v1; predicted
HTR5A (5-hydroxytryptamine receptor 5A): listed by NicheNet v1; predicted
LPAR1 (Lysophosphatidic acid receptor 1): listed by NicheNet v1; predicted
LPAR2 (Lysophosphatidic acid receptor 2): listed by NicheNet v1; predicted
LPAR3 (Lysophosphatidic acid receptor 3): listed by NicheNet v1; predicted
LPAR5 (Lysophosphatidic acid receptor 5): listed by NicheNet v1; predicted
MCHR1 (Melanin-concentrating hormone receptor 1): listed by NicheNet v1; predicted
MTNR1B (Melatonin receptor type 1B): listed by NicheNet v1; predicted
NMUR1 (Neuromedin-U receptor 1): listed by NicheNet v1; predicted
NMUR2 (Neuromedin-U receptor 2): listed by NicheNet v1; predicted
NPBWR1 (Neuropeptides B/W receptor type 1): listed by NicheNet v1; predicted
NPY4R2 (Neuropeptide Y receptor type 4-2): listed by NicheNet v2
OPRD1 (Delta-type opioid receptor): listed by NicheNet v1; predicted
OPRK1 (Kappa-type opioid receptor): listed by NicheNet v1; predicted
OPRL1 (Nociceptin receptor): listed by NicheNet v1; predicted
OPRM1 (Mu-type opioid receptor): listed by NicheNet v1; predicted
OXGR1 (2-oxoglutarate receptor 1): listed by NicheNet v1; predicted
P2RY12 (P2Y purinoceptor 12): listed by NicheNet v1; predicted
P2RY13 (P2Y purinoceptor 13): listed by NicheNet v1; predicted
P2RY14 (P2Y purinoceptor 14): listed by NicheNet v1; predicted
P2RY4 (P2Y purinoceptor 4): listed by NicheNet v1; predicted
PPYR1: listed by Qiao 2014
PTGDR2 (Prostaglandin D2 receptor 2): listed by NicheNet v1; predicted
PTGER3 (Prostaglandin E2 receptor EP3 subtype): listed by NicheNet v1; predicted
RXFP3 (Relaxin-3 receptor 1): listed by NicheNet v1; predicted
RXFP4 (Relaxin-3 receptor 2): listed by NicheNet v1; predicted
S1PR1 (Sphingosine 1-phosphate receptor 1): listed by NicheNet v1; predicted
S1PR2 (Sphingosine 1-phosphate receptor 2): listed by NicheNet v1; predicted
S1PR3 (Sphingosine 1-phosphate receptor 3): listed by NicheNet v1; predicted
S1PR4 (Sphingosine 1-phosphate receptor 4): listed by NicheNet v1; predicted
S1PR5 (Sphingosine 1-phosphate receptor 5): listed by NicheNet v1; predicted
SSTR1 (Somatostatin receptor type 1): listed by NicheNet v1; predicted
SSTR2 (Somatostatin receptor type 2): listed by NicheNet v1; predicted
SSTR3 (Somatostatin receptor type 3): listed by NicheNet v1; predicted
SSTR4 (Somatostatin receptor type 4): listed by NicheNet v1; predicted
SSTR5 (Somatostatin receptor type 5): listed by NicheNet v1; predicted
SUCNR1 (Succinate receptor 1): listed by NicheNet v1; predicted
TAS2R1 (Taste receptor type 2 member 1): listed by NicheNet v1; predicted
TAS2R10 (Taste receptor type 2 member 10): listed by NicheNet v1; predicted
TAS2R13 (Taste receptor type 2 member 13): listed by NicheNet v1; predicted
TAS2R14 (Taste receptor type 2 member 14): listed by NicheNet v1; predicted
TAS2R16 (Taste receptor type 2 member 16): listed by NicheNet v1; predicted
TAS2R3 (Taste receptor type 2 member 3): listed by NicheNet v1; predicted
TAS2R31 (Taste receptor type 2 member 31): listed by NicheNet v1; predicted
TAS2R38 (Taste receptor type 2 member 38): listed by NicheNet v1; predicted
TAS2R39 (Taste receptor type 2 member 39): listed by NicheNet v1; predicted
TAS2R4 (Taste receptor type 2 member 4): listed by NicheNet v1; predicted
TAS2R40 (Taste receptor type 2 member 40): listed by NicheNet v1; predicted
TAS2R41 (Taste receptor type 2 member 41): listed by NicheNet v1; predicted
TAS2R46 (Taste receptor type 2 member 46): listed by NicheNet v1; predicted
TAS2R60 (Taste receptor type 2 member 60): listed by NicheNet v1; predicted
TAS2R7 (Taste receptor type 2 member 7): listed by NicheNet v1; predicted

Ligand: PYY
Protein name: Peptide YY